EC 1.23.5.1: violaxanthin de-epoxidase (BRENDA) (part 3 of 3)
Reaction: antheraxanthin + L-ascorbate = zeaxanthin + L-dehydroascorbate + H2O

Names used:
- AhVDE; Arachis hypogaea [Yang 2015]
- CsVDE; Cucumis sativus [Li 2015]
- lipocalin-like protein; Cucumis sativus [Li 2013]
- NPQ1; Arabidopsis thaliana [Chen 2012, Chen 2014]
- VDE; Spinacia oleracea, Triticum aestivum, Lactuca sativa, Nicotiana tabacum, Mantoniella squamata, Arabidopsis thaliana, Solanum lycopersicum, Prunus armeniaca, Lemna trisulca, Oryza sativa, Cucumis sativus, Phyllostachys edulis, Zea mays subsp. mays, Zea mays subsp. parviglumis, Arachis hypogaea [Arvidsson 1996, Gisselsson 2004, Kuwabara 1999, Rockholm 1996, Bugos 1999, Havir 1997, Frommolt 2001, Hieber 2002, Goss 2005, Latowski 2005, Latowski 2007, Grouneva 2006, Yamamoto 2006, Vieler 2008, Latwoski 2007, Vaz 2009, Saga 2010, Gao 2010, Latowski 2012, Schaller 2012, Fufezan 2012, Li 2013, Chen 2012, Gao 2013, Simionato 2015]
- VDE; further papers [Xu 2016, Li 2015, Hallin 2015, Hallin 2016, Yang 2015]
- Vio de-epoxidase; Spinacia oleracea [Hager 1994]
- violaxanthin de-epoxidase; Asplenium ceterach, Solanum lycopersicum, Spinacia oleracea, Phaeodactylum tricornutum, Thalassiosira pseudonana, Triticum aestivum, Arabidopsis thaliana [Fernandez-Marin 2009, Han 2009, Goss 2008, Coesel 2008, Latowski 2012, Chen 2012]
- Vx de-epoxidase; Mantoniella squamata, Spinacia oleracea [Schaller 2012]
- ZmVDE1; Zea mays subsp. mays, Zea mays subsp. parviglumis [Xu 2016]

KM (mM):
- 0.000049 violaxanthin pH 5.1, 26°C, at the optimal ratio of monogalactosyldiglyceride to the substrate violaxanthin is 28:1; Lactuca sativa [Yamamoto 1978]
- 0.00145 violaxanthin pH 5.1, 26°C, at an ratio of monogalactosyldiacylglyceride to the substrate violaxanthin is 45:1; Lactuca sativa [Yamamoto 1978]

Organism:
- var. Romaine; Lactuca sativa [Yamamoto 1978]

pH Optimum:
- 5.2 assay at; Spinacia oleracea [Hallin 2016]

pH Range:
- an increase of the hydrodynamic radius of wild-type VDE is observed when pH is lowered toward the pH required for activity, consistent with a pH-dependent oligomerization; Spinacia oleracea [Hallin 2016]

References:
[Yamamoto 1978] Yamamoto, H.Y.; Higashi, R.M. Violaxanthin de-epoxidase. Lipid composition and substrate specificity (1978), Arch. Biochem. Biophys., 190, 514-522.
[Arvidsson 1996] Arvidsson, P.O.; Eva Bratt, C.; Carlsson, M.; Aakerlund, H.E. Purification and identification of the violaxanthin deepoxidase as a 43 kDa protein (1996), Photosynth. Res., 49, 119-129.
[Gisselsson 2004] Gisselsson, A.; Szilagyi, A.; Akerlund, H.E. Role of histidines in the binding of violaxanthin de-epoxidase to the thylakoid membrane as studied by site-directed mutagenesis (2004), Physiol. Plant., 122, 337-343.
[Kuwabara 1999] Kuwabara, T.; Hasegawa, M.; Kawano, M.; Takaichi, S. Characterization of violaxanthin de-epoxidase purified in the presence of Tween 20: effects of dithiothreitol and pepstatin A (1999), Plant Cell Physiol., 40, 1119-1126.
[Rockholm 1996] Rockholm, D.C.; Yamamoto, H.Y. Violaxanthin de-epoxidase (1996), Plant Physiol., 110, 697-703.
[Bugos 1999] Bugos, R.C.; Chang, S.H.; Yamamoto, H.Y. Developmental expression of violaxanthin de-epoxidase in leaves of tobacco growing under high and low light (1999), Plant Physiol., 121, 207-214.
[Havir 1997] Havir, E.A.; Tausta, S.L.; Peterson, R.B. Purification and properties of violaxanthin de-epoxidase from spinach (1997), Plant Sci., 123, 57-66.
[Hager 1994] Hager, A.; Holocher, K. Localization of the xanthophyll-cycle enzyme violaxanthin de-epoxidase within the thylakoid lumen and abolition of its mobility by a (light-dependent) pH decrease (1994), Planta, 192, 581-589.
[Frommolt 2001] Frommolt, R.; Goss, R.; Wilhelm, C. The de-epoxidase and epoxidase reactions of Mantoniella squamata (Prasinophyceae) exhibit different substrate-specific reaction kinetics compared to spinach (2001), Planta, 213, 446-456.
[Hieber 2002] Hieber, A.D.; Bugos, R.C.; Verhoeven, A.S.; Yamamoto, H.Y. Overexpression of violaxanthin de-epoxidase: properties of C-terminal deletions on activity and pH-dependent lipid binding (2002), Planta, 214, 476-483.
[Goss 2005] Goss, R.; Lohr, M.; Latowski, D.; Grzyb, J.; Vieler, A.; Wilhelm, C.; Strzalka, K. Role of hexagonal structure-forming lipids in diadinoxanthin and violaxanthin solubilization and de-epoxidation (2005), Biochemistry, 44, 4028-4036.
[Latowski 2005] Latowski, D.; Kruk, J.; Strzaska, K. Inhibition of zeaxanthin epoxidase activity by cadmium ions in higher plants (2005), J. Inorg. Biochem., 99, 2081-2087.
[Latowski 2007] Latowski, D.; Banas, A.K.; Strzaska, K.; Gabrys, H. Amino sugars - new inhibitors of zeaxanthin epoxidase, a violaxanthin cycle enzyme (2007), J. Plant Physiol., 164, 231-237.
[Grouneva 2006] Grouneva, I.; Jakob, T.; Wilhelm, C.; Goss, R. Influence of ascorbate and pH on the activity of the diatom xanthophyll cycle-enzyme diadinoxanthin de-epoxidase (2006), Physiol. Plant., 126, 205-211.
[Yamamoto 2006] Yamamoto, H.Y. Functional roles of the major chloroplast lipids in the violaxanthin cycle (2006), Planta, 224, 719-724.
[Vieler 2008] Vieler, A.; Scheidt, H.A.; Schmidt, P.; Montag, C.; Nowoisky, J.F.; Lohr, M.; Wilhelm, C.; Huster, D.; Goss, R. The influence of phase transitions in phosphatidylethanolamine models on the activity of violaxanthin de-epoxidase (2008), Biochim. Biophys. Acta, 1778, 1027-1034.
[Latwoski 2007] Latwoski, D.; Goss, R.; Grzyb, J.; Akerlund, H.; Burda, K.; Kruk, J.; Strzalka, K. De-epoxidases of xanthophyll cycles require non-bilayer lipids for their activity (2007), Biologija (Vilnius), 53, 16-20.
[Fernandez-Marin 2009] Fernandez-Marin, B.; Balaguer, L.; Esteban, R.; Becerril, J.M.; Garcia-Plazaola, J.I. Dark induction of the photoprotective xanthophyll cycle in response to dehydration (2009), J. Plant Physiol., 166, 1734-1744.
[Han 2009] Han, H.; Gao, S.; Li, B.; Dong, X.C.; Feng, H.L.; Meng, Q.W. Overexpression of violaxanthin de-epoxidase gene alleviates photoinhibition of PSII and PSI in tomato during high light and chilling stress (2009), J. Plant Physiol., 167, 176-183.
[Goss 2008] Goss, R.; Opitz, C.; Lepetit, B.; Wilhelm, C. The synthesis of NPQ-effective zeaxanthin depends on the presence of a transmembrane proton gradient and a slightly basic stromal side of the thylakoid membrane (2008), Planta, 228, 999-1009.
[Coesel 2008] Coesel, S.; Obornik, M.; Varela, J.; Falciatore, A.; Bowler, C. Evolutionary origins and functions of the carotenoid biosynthetic pathway in marine diatoms (2008), PLoS ONE, 3, e2896.
[Vaz 2009] Vaz, J.; Sharma, P. Photoinhibition and photosynthetic acclimation of rice (Oryza sativa L. cv Jyothi) plants grown under different light intensities and photoinhibited under field conditions (2009), Indian J. Biochem. Biophys., 46, 253-260.
[Saga 2010] Saga, G.; Giorgetti, A.; Fufezan, C.; Giacometti, G.M.; Bassi, R.; Morosinotto, T. Mutation analysis of violaxanthin de-epoxidase identifies substrate-binding sites and residues involved in catalysis (2010), J. Biol. Chem., 285, 23763-23770.
[Gao 2010] Gao, S.; Han, H.; Feng, H.L.; Zhao, S.J.; Meng, Q.W. Overexpression and suppression of violaxanthin de-epoxidase affects the sensitivity of photosystem II photoinhibition to high light and chilling stress in transgenic tobacco (2010), J. Integr. Plant Biol., 52, 332-339.
[Latowski 2012] Latowski, D.; Goss, R.; Bojko, M.; Strzałka, K. Violaxanthin and diadinoxanthin de-epoxidation in various model lipid systems (2012), Acta Biochim. Pol., 59, 101-103.
[Schaller 2012] Schaller, S.; Latowski, D.; Jemiola-Rzeminska, M.; Quaas, T.; Wilhelm, C.; Strzalka, K.; Goss, R. The investigation of violaxanthin de-epoxidation in the primitive green alga Mantoniella squamata (Prasinophyceae) indicates mechanistic differences in xanthophyll conversion to higher plants (2012), Phycologia, 51, 359-370.
[Fufezan 2012] Fufezan, C.; Simionato, D.; Morosinotto, T. Identification of key residues for pH dependent activation of violaxanthin de-epoxidase from Arabidopsis thaliana (2012), PLoS ONE, 7, e35669.
[Li 2013] Li, X.; Zhao, W.; Sun, X.; Huang, H.; Kong, L.; Niu, D.; Sui, X.; Zhang, Z. Molecular cloning and characterization of violaxanthin de-epoxidase (CsVDE) in cucumber (2013), PLoS ONE, 8, e64383.
[Chen 2012] Chen, Z.; Gallie, D.R. Violaxanthin de-epoxidase is rate-limiting for non-photochemical quenching under subsaturating light or during chilling in Arabidopsis (2012), Plant Physiol. Biochem., 58, 66-82.
[Chen 2014] Chen, Z.; Jolley, B.; Caldwell, C.; Gallie, D.R. Eukaryotic translation initiation factor eIFiso4G is required to regulate violaxanthin de-epoxidase expression in Arabidopsis (2014), J. Biol. Chem., 289, 13926-13936.
[Gao 2013] Gao, Z.; Liu, Q.; Zheng, B.; Chen, Y. Molecular characterization and primary functional analysis of PeVDE, a violaxanthin de-epoxidase gene from bamboo (Phyllostachys edulis) (2013), Plant Cell Rep., 32, 1381-1391.
[Simionato 2015] Simionato, D.; Basso, S.; Zaffagnini, M.; Lana, T.; Marzotto, F.; Trost, P.; Morosinotto, T. Protein redox regulation in the thylakoid lumen the importance of disulfide bonds for violaxanthin de-epoxidase (2015), FEBS Lett., 589, 919-923 .
[Xu 2016] Xu, J.; Li, Z.; Yang, H.; Yang, X.; Chen, C.; Li, H. Genetic diversity and molecular evolution of a violaxanthin de-epoxidase gene in maize (2016), Front. Genet., 7, 131 .
[Li 2015] Li, X.; Sui, X.; Zhao, W.; Huang, H.; Chen, Y.; Zhang, Z. Characterization of cucumber violaxanthin de-epoxidase gene promoter in Arabidopsis (2015), J. Biosci. Bioeng., 119, 470-477 .
[Hallin 2015] Hallin, E.I.; Guo, K.; Akerlund, H.E. Violaxanthin de-epoxidase disulphides and their role in activity and thermal stability (2015), Photosynth. Res., 124, 191-198 .
[Hallin 2016] Hallin, E.I.; Guo, K.; Akerlund, H.E. Functional and structural characterization of domain truncated violaxanthin de-epoxidase (2016), Physiol. Plant., 157, 414-421 .
[Yang 2015] Yang, S.; Meng, D.Y.; Hou, L.L.; Li, Y.; Guo, F.; Meng, J.J.; Wan, S.B.; Li, X.G. Peanut violaxanthin de-epoxidase alleviates the sensitivity of PSII photoinhibition to heat and high irradiance stress in transgenic tobacco (2015), Plant Cell Rep., 34, 1417-1428 .